hypothetical protein (PA3093)

Organism: Pseudomonas aeruginosa PAO1
Location: Unknown
General function: nitrogen compound metabolic process
Specific function: hydrolase activity, acting on carbon-nitrogen (but not peptide) bonds

Gene Ontology
Function: hydrolase activity, acting on carbon-nitrogen (but not peptide) bonds
Process: nitrogen compound metabolic process